Organism: Homo sapiens
Assembly: Heterotrimer.

Components:
- LAMB2 (Laminin subunit beta-2, UniProt P55268), 1 copy
- LAMA4 (Laminin subunit alpha-4, UniProt Q16363), 1 copy
- LAMC3 (Laminin subunit gamma-3, UniProt Q9Y6N6), 1 copy

Reactome: R-HSA-2328176
Evidence: biological system reconstruction evidence based on inference from background scientific knowledge used in manual assertion (ECO:0005547)
References: PMID 17453709

Complex: Laminin-423 complex
Complex Portal accession: CPX-1782
Also called: LM-423; Laminin-14 complex

Major component of basment membranes which binds to cells via a high affinity, cell-surface receptor. Role in the attachment, migration and organization of cells into tissues during embryonic development by interacting with other extracellular matrix components.

Properties: Complex glycoprotein, consisting of three different polypeptide chains (alpha, beta, gamma), which are bound to each other by disulfide bonds into a cross-shaped molecule comprising one long and three short arms with globules at each end.

Gene Ontology: extracellular matrix structural constituent (GO:0005201); regulation of cell migration (GO:0030334); regulation of embryonic development (GO:0045995); regulation of cell adhesion (GO:0030155); laminin-13 complex (GO:1990338)